RHEA:70867: L-glutamine(in) + L-alanine(out) + Na(+)(out) = L-glutamine(out) + L-alanine(in) + Na(+)(in)

Left side:
- L-glutamine [L-glutamine zwitterion] (inside): CHEBI:58359; formula C5H10N2O3, charge 0; SMILES NC(=O)CC[C@H]([NH3+])C(=O)[O-]
- L-alanine [L-alanine zwitterion] (outside): CHEBI:57972; formula C3H7NO2, charge 0; SMILES C[C@H]([NH3+])C(=O)[O-]
- Na(+) [sodium(1+)] (outside): CHEBI:29101; formula Na, charge 1; SMILES [Na+]
Right side:
- L-glutamine [L-glutamine zwitterion] (outside): CHEBI:58359; formula C5H10N2O3, charge 0; SMILES NC(=O)CC[C@H]([NH3+])C(=O)[O-]
- L-alanine [L-alanine zwitterion] (inside): CHEBI:57972; formula C3H7NO2, charge 0; SMILES C[C@H]([NH3+])C(=O)[O-]
- Na(+) [sodium(1+)] (inside): CHEBI:29101; formula Na, charge 1; SMILES [Na+]
Reaction SMILES (left to right): NC(=O)CC[C@H]([NH3+])C(=O)[O-].C[C@H]([NH3+])C(=O)[O-].[Na+]>>NC(=O)CC[C@H]([NH3+])C(=O)[O-].C[C@H]([NH3+])C(=O)[O-].[Na+]
Status: approved, transport across a membrane, chemically balanced.

Enzymes curated in Swiss-Prot (6 proteins, 6 organisms):
- Homo sapiens (Human): SLC1A5, Neutral amino acid transporter B(0) (Q15758; experimental; PMID:23756778, PMID:29872227)
- Bos taurus (Bovine): SLC1A5, Neutral amino acid transporter B(0) (Q95JC7; by similarity)
- Macaca fascicularis (Crab-eating macaque) (Cynomolgus monkey): SLC1A5, Neutral amino acid transporter B(0) (Q4R8W8; by similarity)
- Mus musculus (Mouse): Slc1a5, Neutral amino acid transporter B(0) (P51912; by similarity)
- Oryctolagus cuniculus (Rabbit): SLC1A5, Neutral amino acid transporter B(0) (O19105; by similarity)
- Rattus norvegicus (Rat): Slc1a5, Neutral amino acid transporter B(0) (D3ZJ25; by similarity)

Literature: PMID:23756778
